MNXR181001: cytochrome P450 8B1

Reaction: NADH (MNXM10) + H(+) (MNXM1) + 5beta-cholestane-3alpha,7alpha-diol (MNXM730484) + O2 (MNXM735438) = 5beta-cholestane-3alpha,7alpha,12alpha-triol (MNXM730486) + NAD(+) (MNXM8) + H2O (WATER)
Mass and charge balanced.
Compounds:
- NADH (MNXM10; chebi:57945), C21H27N7O14P2, charge -2, SMILES NC(=O)C1=CN([C@@H]2O[C@H](COP(=O)([O-])OP(=O)([O-])OC[C@H]3O[C@@H](N4C=NC5=C4N=CN=C5N)[C@H](O)[C@@H]3O)[C@@H](O)[C@H]2O)C=CC1
- H(+) (MNXM1; mnx:PROTON), H, charge 1, SMILES [H+]
- 5beta-cholestane-3alpha,7alpha-diol (MNXM730484; chebi:28047), C27H48O2, charge 0, SMILES CC(C)CCC[C@@H](C)[C@H]1CC[C@H]2[C@@H]3[C@H](O)C[C@@H]4C[C@H](O)CC[C@]4(C)[C@H]3CC[C@]12C
- O2 (MNXM735438; chebi:15379), O2, charge 0, SMILES O=O
- 5beta-cholestane-3alpha,7alpha,12alpha-triol (MNXM730486; chebi:16496), C27H48O3, charge 0, SMILES CC(C)CCC[C@@H](C)[C@H]1CC[C@H]2[C@@H]3[C@H](O)C[C@@H]4C[C@H](O)CC[C@]4(C)[C@H]3C[C@H](O)[C@]12C
- NAD(+) (MNXM8; chebi:57540), C21H26N7O14P2, charge -1, SMILES NC(=O)C1=CC=C[N+]([C@@H]2O[C@H](COP(=O)([O-])OP(=O)([O-])OC[C@H]3O[C@@H](N4C=NC5=C4N=CN=C5N)[C@H](O)[C@@H]3O)[C@@H](O)[C@H]2O)=C1
- H2O (WATER; mnx:WATER), H2O, charge 0, SMILES [H]O[H]
EC numbers: 1.14.13.96 (Transferred entry: 1.14.14.139)

The same reaction in each source database:
- ModelSEED rxn35628 (cytochrome P450 8B1; 1.14.13.96-RXN.c.metaexp.NAD_NADH; 5beta-cholestane-3alpha,7alpha-diol 12alpha-hydroxylase; 5beta-cholestane-3alpha,7alpha-diol 12alpha-monooxygenase; 5beta-cholestane-3alpha,7alpha-diol,NADPH:oxygen oxidoreductase (12alpha-hydroxylating); CYP8B1; sterol 12alpha-hydroxylase (ambiguous)): NADH + O2 + H+ + 5beta-Cholestane-3alpha,7alpha-diol = H2O + NAD + 3alpha,7alpha,12alpha-Trihydroxycoprostane
